Organism: Homo sapiens

Regulation collected from pathway and interaction resources:
1. Small molecules without a cited paper, each acts on [this gene product]: 460612, 6918992, 9935639 [CancerDrugsDB]

Intercellular roles and location: intracellular

Target: OPLAH
Identifier: O14841
Protein name: 5-oxoprolinase